MNXR117859: reaction in the MetaNetX namespace

Reaction: a reduced flavin + L-dihomomethionine + O2 = an oxidized flavin + N-hydroxy-L-dihomomethionine + H2O
Not balanced or not checked.

The same reaction in each source database:
- MetaCyc RXN-13017: L-dihomomethionine + dioxygen + a reduced [NADPH-hemoprotein reductase] => N-hydroxy-L-dihomomethionine + H2O + an oxidized [NADPH-hemoprotein reductase] + H+
